PurR regulon
Proteus mirabilis HI4320, RegPrecise 3

Biological process: Purine metabolism
Effector: Hypoxanthine; Guanine
Regulator family: LacI
Regulator locus tag: PMI1399
Regulog: PurR - Enterobacteriales
Regulator type: Transcription factor
Regulation mode: repressor
Size: 34 genes in 24 operons
Method: comparative genomics reconstruction; positions are relative to the first gene's start codon

Regulated operons:
Operon purH-purD
  Site: ACGCAAACGTTTGCGT at -155 (score 5.6)
  purH (PMI2768): phosphoribosylaminoimidazolecarboxamide formyltransferase / IMP cyclohydrolase
  purD (PMI2769): phosphoribosylamine--glycine ligase
Operon pyrB-pyrI
  Site: AAGCAAACGCTTGCGT at -235 (score 4.8)
  pyrB (PMI3455): aspartate carbamoyltransferase catalytic subunit
  pyrI (PMI3454): aspartate carbamoyltransferase, regulatory subunit
Operon cvpA-purF-ubiX
  Site: ACGCAAACGTTTTCGT at -71 (score 6)
  cvpA (PMI1784): membrane protein required for colicin V production
  purF (PMI1783): amidophosphoribosyltransferase
  ubiX (PMI1782): 3-octaprenyl-4-hydroxybenzoate decarboxylase
Operon purE-purK
  Site: ACGCAAACGTTTTCCT at -91 (score 5.7)
  purE (PMI2161): phosphoribosylaminoimidazole carboxylase catalytic subunit
  purK (PMI2162): phosphoribosylaminoimidazole carboxylase ATPase subunit
Operon purM-purN
  Site: TCGCAAACGTTTGCTT at -79 (score 5.1)
  purM (PMI1575): phosphoribosylformylglycinamidine cyclo-ligase
  purN (PMI1576): phosphoribosylglycinamide formyltransferase 1
Operon yhhQ
  Site: AATCATACGTTTTATT at -53 (score 3.8)
  yhhQ (PMI3596): conserved inner membrane protein
Operon purT
  Site: ATGCAAACGTTTGCGT at -50 (score 5.4)
  purT (PMI2187): phosphoribosylglycinamide formyltransferase 2
Operon purL
  Site: ACGCAAACGGTTTCGT at -98 (score 5.9)
  purL (PMI1875): phosphoribosylformylglycinamidine synthase
Operon guaB-guaA
  Site: AAGCAACCGATTACGG at -77 (score 4.9)
  guaB (PMI1546): inosine-5'-monophosphate dehydrogenase
  guaA (PMI1545): GMP synthase
Operon prs
  Site: AAGAAAACGTTTTCGT at -320 (score 5.1)
  prs (PMI1083): ribose-phosphate pyrophosphokinase
Operon carA-carB
  Site: AAGCAAACGGTTAAAT at -240 (score 4.5)
  carA (PMI0020): carbamoyl-phosphate synthase small subunit
  carB (PMI0021): carbamoyl-phosphate synthase large subunit
Operon serA
  Site: GTGCAATCGGTTGTAT at -94 (score 4)
  serA (PMI2031): D-3-phosphoglycerate dehydrogenase
Operon folD-ybcJ
  Site: GGGAAAACGATTGCGC at 21 (score 4.1)
  folD (PMI2155): 5,10-methylene-tetrahydrofolate dehydrogenase
  ybcJ (PMI2156): hypothetical protein
Operon pyrD
  Site: ATTGAAACGTTTACTT at -102 (score 4.2)
  pyrD (PMI0771): dihydroorotate dehydrogenase
Operon glnB
  Site: TCACAAGCGGTTTTGG at -47 (score 3.8)
  glnB (PMI1870): nitrogen regulatory protein P-II
Operon pyrC
  Sites: ATTTAATCGTTTTCGT at -99 (score 4.2); ATCCAATCGTTGATCT at -48 (score 3.8)
  pyrC (PMI1678): dihydroorotase
Operon codB
  Site: ACGAAAACGTTTGCAT at -80 (score 4.4)
  codB (PMI1458): cytosine permease
Operon codA
  Site: GCGCAATCAGTTACGC at -69 (score 4.6)
  codA (PMI1457): cytosine deaminase
Operon glyA
  Site: TAGCAAACGATTGCGT at -128 (score 4.7)
  glyA (PMI1867): serine/glycine hydroxymethyltransferase
Operon xanP
  Site: ACGCAAACGATTGCTT at -68 (score 5.3)
  xanP (PMI2868): xanthine/uracil permease, NCS2 family
Operon purP
  Site: ACGCAATCGATTACTT at -92 (score 5.5)
  purP (PMI2915): high affinity adenine permease
Operon purB
  Site: ACGCAATCGATTACCT at 184 (score 5.2)
  purB (PMI0886): adenylosuccinate lyase
Operon yjcD
  Sites: AAACAAACGTTTGCTT at -120 (score 4.7); ACGTAATCGTTTTCGT at -54 (score 5.2)
  yjcD (PMI3524): putative xanthine/uracil permease
Operon gcvH-gcvP
  Site: GCGCAATTGTTTTATT at -118 (score 4.3)
  gcvH (PMI2020): Glycine cleavage system, aminomethyl moiety carrier protein
  gcvP (PMI2019): Glycine cleavage system, glycine decarboxylating dehydrogenase (EC 1.4.4.2)
